Pathway figure: Molecular Biomarkers for Prediction of Targeted Therapy Response in Metastatic Breast Cancer: Trick or Treat?.
Paper: Molecular Biomarkers for Prediction of Targeted Therapy Response in Metastatic Breast Cancer: Trick or Treat?. Angela Toss, et al. Int J Mol Sci. 2017 Jan;18(1):85. PMC5297719, F1
Possible Homo sapiens genes, matched automatically to the figure's text: IGF1R, SRC, PTEN, GSK3B, GSK3A

Caption: The crosstalking network of signaling pathways involved in breast cancer development and progression: estrogen receptor (ER) signaling pathway, receptor tyrosine kinase (RTK) pathway, PIK3/AKT/mTOR pathway, MAPK signaling pathway, angiogenic pathway, SRC pathway and JAK/STAT pathway. ER: estrogen receptor, RAS: rat sarcoma viral oncogene homolog, B-RAF: murine sarcoma viral oncogene homolog, MEK1/2: MAPK/Erk kinase 1/2, ERK1/2: extracellular-signal-regulated kinase 1/2, SRC: rous sarcoma, RTKs: receptor tyrosine kinases, JAK: Janus kinase, STAT: Signal Transducer and Activator of Transcription, PI3K: Phosphoinositide 3-kinase, PTEN: Phosphatase and tensin homolog, AKT: protein kinase B, NFκB: nuclear factor κ-light-chain-enhancer of activated B cells, GSK3A/B: Glycogen synthase kinase-3 α/β, mTORC1/2: mammalian target of rapamycin complex 1/2, PIP: phosphatidylinositol phosphate, P: phosphorylated. Solid arrow: activation. Dashed arrow: activation of nuclear transcription factors. T-bar: inhibition.
